Acsm1, acyl-CoA synthetase medium-chain family member 1 (Rattus norvegicus)

Lipid-related gene in the LIPID MAPS Proteome Database (LMP013447). Gene ID 361638. UniProt B5DFA3.

Synonyms: Bucs1;
Alternate names: acyl-coenzyme A synthetase ACSM1, mitochondrial; butyryl Coenzyme A synthetase 1;
Map Location: 1q35
KEGG pathways: Butanoate metabolism; Metabolic pathways
Reactome pathways: Amino Acid conjugation; Biological oxidations; Conjugation of benzoate with glycine; Conjugation of carboxylic acids; Conjugation of phenylacetate with glutamine; Conjugation of salicylate with glycine; Metabolism; Phase II conjugation
GO function: catalytic activity (IEA)
Domains: AMP-binding, conserved site; AMP-binding enzyme C-terminal domain; AMP-dependent synthetase/ligase